Automatic matches of the figure's words to Homo sapiens gene names (unchecked): FGFR2, EGFR, FGFR1, ERBB2, PTEN, PI3, MTOR, NF1, KRAS, BRAF, TSC1, TSC2, MYC, CDKN2A, APC, CDK4, CDK6, CCND1, CCNE1, FBXW7, CTNNB1, SMAD4, RB1, ATM

Caption: Pathway alterations diagram integrating gene mutations and copy number alterations to identify pathways altered in UC- and CD-associated CAC. Alteration frequencies are expressed as a percentage of CD-associated cases (left side of box) and of UC-associated cases (right side of box). Red denotes activated genes and blue denotes inactivated genes, with the brightness of these colors corresponding to the percentage of cases altered. Amplifications and missense mutations in recurrent positions in oncogenes were considered activating, and deletions, truncating mutations as well as recurrent missense mutations in tumor suppressor genes were considered inactivating.
Paper: Genomic Alterations Observed in Colitis-associated Cancers are Distinct from Those Found in Sporadic Colorectal Cancers and Vary by Type of Inflammatory Bowel Disease. Rona Yaeger, et al. Gastroenterology. ;151(2):278-287.e6. PMC5472377, F6
Pathway figure: Pathway alterations diagram integrating gene mutations and copy number alterations to identify pathways altered in UC- and CD-associated CAC
